Possible Homo sapiens genes, matched automatically to the figure's text: FAS, ME1, ZEB1, ZEB2
Possible Mus musculus genes, matched automatically to the figure's text: Fas, Me1, Zeb1, Zeb2

Caption: (A) Mechanism of action of cisplatin. Modern studies have revealed that copper transporter protein CTR1 is responsible for cisplatin uptake. Cisplatin activates both the intrinsic mitochondrial pathway and the extrinsic death receptor pathway of apoptosis. In addition, ER stress may also be induced. Among the three pathways, the intrinsic pathway, involving the mitochondria, is the major one. The administration of cisplatin causes cellular stress and results in the alteration of the mitochondrial membrane, leading to the release of apoptogenic factors such as apoptosis‐inducing factor (AIF), endonuclease G and cytochrome C, from the mitochondria into the cytosol. After being released from the mitochondria, endonuclease G and AIF accumulate in the nucleus, leading to apoptosis in a caspase‐independent manner while the released cytochrome C binds to the adaptor protein Apaf‐1 and induces its conformational changes, activating caspase 9, which, in turn, leads to activation of several downstream caspases for caspase‐dependent apoptosis. The ER‐stress pathway is also involved in apoptosis during cisplatin administration. Caspase 12, which localizes at the cytosolic face of the ER and is activated by ER stress, is the key initiator caspase in the ER pathway and in the extrinsic pathway. Binding of the death receptors by ligands results in the recruitment and activation of caspase 8, which leads to the activation of downstream caspases to trigger apoptosis. Furthermore, cisplatin induces oxidative stress by triggering the formation of reactive oxygen species (ROS), such as hydroxyl radical and, superoxides, which depends on the concentration of cisplatin and time of exposure. ROS are thought to be responsible for peroxidation of lipids, depletion of sulfhydryl groups, and alterations in various signal transduction pathways, which can cause DNA damage and consequently apoptosis of cells. Although cisplatin can bind to various biomolecules, it is generally considered that DNA is the major biological target, forming adducts. Adapted from ‘Apoptosis Extrinsic and Intrinsic Pathways’, by BioRender.com (2020) (Retrieved from https://app.biorender.com/biorender‐templates). (B) Platin drugs in the general process of metastasis. Cisplatin induces the expression of the transcription regulation factor ATF3, which suppresses a variety of genes related to the rearrangement of the cytoskeleton, the extracellular matrix, filopodia, and cell adhesion, including TGFβ/SMAD3 signaling and the β‐catenin signaling pathway (and consequently compromises MET), and cell migration in vitro and cancer metastasis in vivo. Similarly, PIP platinum can increase cell adhesion and block cell migration/invasion by inhibiting the Wnt signaling pathway due to nuclear translocation of β‐catenin (which is necessary for the activation of Wnt signaling) and inducing the translocation of β‐catenin in the cell membrane, which favors cell adhesion through E‐Cadherin. (Created with BioRender.com.).
Paper: Metallodrugs: an approach against invasion and metastasis in cancer treatment. Mauricio M. González‐Ballesteros, et al. FEBS Open Bio. 2022 May;12(5):880-899. PMC9063434, F2
Pathway figure: Metallodrugs: an approach against invasion and metastasis in cancer treatment
